Reaction: O-acetyl-L-homoserine (MNXM1371312) + L-cysteine (MNXM738068) = H(+) (MNXM1) + acetate (MNXM26) + D-cystathionine (MNXM729663)
Mass and charge balanced.
Compounds:
- O-acetyl-L-homoserine (MNXM1371312; chebi:57716), C6H11NO4, charge 0, SMILES CC(=O)OCC[C@H]([NH3+])C(=O)[O-]
- L-cysteine (MNXM738068; chebi:35235), C3H7NO2S, charge 0, SMILES [NH3+][C@@H](CS)C(=O)[O-]
- H(+) (MNXM1; mnx:PROTON), H, charge 1, SMILES [H+]
- acetate (MNXM26; chebi:30089), C2H3O2, charge -1, SMILES CC(=O)[O-]
- D-cystathionine (MNXM729663; metacycM:CPD0-1563), C7H14N2O4S, charge 0, SMILES [NH3+][C@H](CCSC[C@@H]([NH3+])C(=O)[O-])C(=O)[O-]

The same reaction in each source database:
- ModelSEED: L-Cysteine + O-Acetyl-L-homoserine = Acetate + H+ + Cystathionine

Names: O-Acetyl-L-homoserine succinate-lyase (adding cysteine); R03217; metb1; metb1-rev; o-acylhomoserine sulfhydrylase; rxn1232_p; cystathionine gamma-synthase
EC numbers: 2.5.1.48 (cystathionine gamma-synthase)
Source identifiers: ModelSEED rxn02302, ModelSEED rxn33298
MetaNetX MNXR134353
